Carnitine O-palmitoyltransferase 2, mitochondrial (Carnitine O-acetyltransferase, mitochondrial, CAT2, UniProt P32796)

Organism: Saccharomyces cerevisiae S288C
EC: 2.3.1.7

Function
Carnitine acetylase is specific for short chain fatty acids. Carnitine acetylase seems to affect the flux through the pyruvate dehydrogenase complex. It may be involved as well in the transport of acetyl-CoA into mitochondria.

Reactions catalysed
Palmityl-CoA + L-Carnitine <=> L-Palmitoylcarnitine + Coenzyme A